A compound

## Properties
Formula: C5H6O5
Exact mass: 146.0215
Mol weight: 146.10

## Reactions
this compound + H2O <=> Oxaloacetate + Methanol (R01144, EC 3.1.1.44)

Name of this compound: Oxaloacetate 4-methyl ester
KEGG compound C03716

## Cross-references
PubChem: 6482
ChEBI: 16859
NIKKAJI: J2.744.838K
